Behavioral variant of frontotemporal dementia
Organism: Homo sapiens
Source: DisGeNet, disease

Members (9):
1. C9orf72, CHMP2B, GRN, MAPT, PSEN1, SQSTM1, TMEM106B, TREM2, VCP